Biotransformation rule bt0206: 3-Halo-cis,cis-muconate derivative -> cis-4-Carboxymethylenebut-2-en-4-olide derivative (EAWAG-BBD)

Aerobic Likelihood: Likely
UM-BBD Reaction(s):
- 3-Chloro-cis,cis-muconate ([O-]C(=O)\C=C/C(/Cl)=C\C([O-])=O) => cis-4-Carboxymethylenebut-2-en-4-olide ([O-]C(=O)\C=C1OC(=O)C=C\1) + Cl-; catalysed by chloromuconate cycloisomerase (EC 5.5.1.7); reference: Hammer A, Hildenbrand T, Hoier H, Ngai KL, Schlomann M, Stezowski JJ. J Mol Biol (1993) 232(1): 305-7.
- 3-Chloro-cis,cis-muconate ([O-]C(=O)\C=C/C(/Cl)=C\C([O-])=O) => 4-Methylenebut-2-en-4-olide (C=C1OC(=O)C=C1) + Cl- + CO2; catalysed by muconate cycloisomerase (EC 5.5.1.1); rule bt0051: 2- or 3- substituted Carboxylate to RH + CO2; reference: Helin S, Kahn PC, Guha BL, Mallows DG, Goldman A. J Mol Biol (1995) 254(5): 918-41.
- 3,5-Dichloro-3-methyl-cis,cis-muconate (C\C(C([O-])=O)=C(/Cl)\C=C(\Cl)C([O-])=O) => 2-Chloro-5-methyl-cis-dienelactone (C\C(C([O-])=O)=C1/OC(=O)C(Cl)=C1) + Cl-; catalysed by chloromuconate cycloisomerase (EC 5.5.1.7); reference: Pollmann K, Kaschabek S, Wray V, Reineke W, Pieper DH. J Bacteriol (2002) 184(19): 5261-74.
- Tetrachloro-cis,cis-muconate ([O-]C(=O)C(\Cl)=C(\Cl)/C(/Cl)=C(/Cl)C([O-])=O) => 2,3,5-Trichlorodienelactone ([O-]C(=O)C(\Cl)=C1\OC(=O)C(Cl)=C1Cl) + Cl-; catalysed by chloromuconate cycloisomerase (EC 5.5.1.7); reference: Hammer A, Hildenbrand T, Hoier H, Ngai KL, Schlomann M, Stezowski JJ. J Mol Biol (1993) 232(1): 305-7.
- 2,3,5-Trichloro-cis,cis-muconate ([O-]C(=O)C(\Cl)=C/C(/Cl)=C(/Cl)C([O-])=O) => 2,5-Dichloro-carboxymethylenebut-2-en-4-olide ([O-]C(=O)C(\Cl)=C1\OC(=O)C(Cl)=C1) + Cl-; catalysed by chloromuconate cycloisomerase (EC 5.5.1.7); reference: van der Meer JR, van Neerven AR, de Vries EJ, de Vos WM, Zehnder AJ. J Bacteriol (1991) 173(1): 6-15.
Comments:
This rule is part of the intradiol ring cleavage super rule.
Similarities:
bt0098: cis,cis-Hexadienedioate --> Muconolactone derivative
bt0181: 2-Halo-cis,cis-muconate --> trans-Dienelactone derivative